# Iprazochrome (INN)
KEGG drug D07297
Also called: Divascan (TN)

## Properties
Formula: C12H16N4O3
Exact mass: 264.1222
Mol weight: 264.28

## Efficacy
Antimigraine

## Classification
Anatomical Therapeutic Chemical (ATC) classification > N NERVOUS SYSTEM > N02 ANALGESICS > N02C ANTIMIGRAINE PREPARATIONS > N02CX Other antimigraine preparations > N02CX03 Iprazochrome

## Comment
ATC code: N02CX03

## Cross-references
CAS: 7248-21-7
PubChem: 51091634
LigandBox: D07297
NIKKAJI: J9.648B
